S-(6-hydroxy-4-methylhexan-4-yl)-L-cysteinylglycine degradation

Organisms with evidence: Corynebacterium striatum
Source: MetaCyc

Identifier: PWY-8302
Synonyms: Cys-Gly-3M3SH degradation
Pathway class: Secondary Metabolite Degradation
Expected taxonomic range: Terrabacteria group

Steps:
1. S-(6-hydroxy-4-methylhexan-4-yl)-L-cysteinylglycine [out] + H+ [out] => S-(6-hydroxy-4-methylhexan-4-yl)-L-cysteinylglycine + H+ (RXN-22550)
   enzyme: S-(6-hydroxy-4-methylhexan-4-yl)-L-cysteine:proton symport, gene not recorded
2. S-(6-hydroxy-4-methylhexan-4-yl)-L-cysteinylglycine + H2O => S-(6-hydroxy-4-methylhexan-4-yl)-L-cysteine + glycine (EC 3.4.13.23; RXN-19543)
   enzyme: [1-(2-hydroxyethyl)-1-methylbutyl]-S-L-cysteinylglycine dipeptidase [Corynebacterium striatum], encoded by tpdA (B2KZE7); inhibited by o-phenanthroline, dipicolinate
3. S-(6-hydroxy-4-methylhexan-4-yl)-L-cysteine + H2O => 3-methyl-3-sulfanylhexan-1-ol + pyruvate + ammonium (EC 4.4.1.13; RXN-19544)
   enzyme: S-(6-hydroxy-4-methylhexan-4-yl)-L-cysteine β-lyase [Corynebacterium striatum], encoded by metC (Q64HC5); cofactors: pyridoxal 5'-phosphate

Genes (2): tpdA, metC
